MNXR197538: reaction in the MetaNetX namespace

Reaction: 2-keto-4-pentenoate + Acceptor = a reduced two electron carrier + 2-oxopenta-3,4-dienoic acid
Not balanced or not checked.
Compounds:
- 2-keto-4-pentenoate (MNXM1364413; seedM:cpd27712), C5H5O3, charge -1, SMILES C=CCC(=O)C(=O)[O-]
- Acceptor (MNXM8975; keggC:C00028)
- a reduced two electron carrier (MNXM36; metacycM:Donor-H2), H4*, charge 0, SMILES [H][*]([H])([H])[H]
- 2-oxopenta-3,4-dienoic acid (MNXM9887; chebi:133363), C5H4O3, charge 0, SMILES C=C=CC(=O)C(=O)O

The same reaction in each source database:
- ModelSEED rxn48215: Acceptor + 2-keto-4-pentenoate = 2-oxopenta-3,4-dienoate + Donor-H2
